Organism: Homo sapiens

Regulation collected from pathway and interaction resources:
1. E2F4 (Transcription factor E2F4) induces transcription of [this gene product] [ORegAnno, DoRothEA confidence D; PMID 22951020]
2. YY1 (Transcriptional repressor protein YY1) induces transcription of [this gene product] [ExTRI, NTNU.Curated; PMID 19969319]
3. hsa-miR-101* targets the mRNA of [this gene product] [miRTarBase; PMID 31975570]
4. hsa-miR-30a-3p targets the mRNA of [this gene product] [miRTarBase; PMID 36345848]

Intercellular roles and location: intracellular

Target: DONSON
Identifier: Q9NYP3
Protein name: Protein downstream neighbor of Son